# Ganglioside GT3(t18:0)

SwissLipids class SLM:000758619.
Synonyms: N-acetyl-alpha-neuraminosyl-(2->8)-N-acetyl-alpha-neuraminosyl-(2->8)-N-acetyl-alpha-neuraminosyl-(2->3)-beta-D-galactosyl-(1->4)-beta-D-glucosyl-(1<->1')-ceramide(t18:0)(3-)
Parent class: Ganglioside GT3
Formula: C64H106N4O38R
SMILES: O([C@@H]1[C@H]([C@H](O[C@@H]2[C@H](O[C@@H](OC[C@@H]([C@@H]([C@@H](CCCCCCCCCCCCCC)O)O)NC(=O)*)[C@@H]([C@H]2O)O)CO)O[C@@H]([C@@H]1O)CO)O)[C@]3(O[C@]([C@@H]([C@H](C3)O)NC(C)=O)([C@@H]([C@H](O[C@]4(O[C@]([C@@H]([C@H](C4)O)NC(C)=O)([C@@H]([C@@H](CO)O[C@]5(O[C@]([C@@H]([C@H](C5)O)NC(C)=O)([C@@H]([C@@H](CO)O)O)[H])C(=O)[O-])O)[H])C(=O)[O-])CO)O)[H])C([O-])=O
ChEBI: CHEBI:141755
Lipid structures in the class: 85